Relations of Homo sapiens TRABD2B in Comparative Toxicogenomics Database, through Pathway Commons
This database curates links between chemicals and genes. Its gene-to-gene pairs are inferred by rule, often only because both genes are linked to the same chemical, so the cited papers may not show a direct effect.

TRABD2B has its expression controlled by NOG [PMID 27188386]; TGFB1 [PMID 30165855].
TRABD2B is affected by 17beta-estradiol [PMID 30165855]; Aflatoxin B2 alpha [PMID 30157460]; N(alpha)-methyl-L-tryptophan [PMID 31054353]; N,N-diethyl-m-toluamide [PMID 27091632]; aflatoxin B1 [PMID 30157460]; aristolochic acid A [PMID 33212167]; benzo[e]pyrene [PMID 30157460]; bis(2-ethylhexyl) phthalate [PMID 31163220]; bisphenol A [PMID 31601247, 31715268, 34947998]; butanal [PMID 26079696]; dorsomorphin [PMID 27188386]; entinostat [PMID 26272509]; methapyrilene [PMID 30157460]; panobinostat [PMID 26272509, 27188386]; poly(ethylene glycol) [PMID 24888373]; rotenone [PMID 29955902]; silicon dioxide [PMID 25895662]; sunitinib [PMID 31533062]; triclosan [PMID 30510588]; valproic acid [PMID 24383497]; vorinostat [PMID 26272509, 27188386].